Regulon: HAC1 regulon
Organism: Saccharomyces cerevisiae S288c
Source: YEASTRACT+ (part 1 of 2)
Targets: 3624 genes: 22 with DNA binding evidence, 3618 with expression evidence, 16 with both
Sign: positive means that the factor raises the gene's expression
Systematic name: YFL031W
Product: transcription factor HAC1

Chip-on-chip (direct evidence; Harbison 2004, PMID 15343339). Strain S288c. Condition: YPD medium; mid-log phase. Genes bound (15):
YCR018C-A, MAK32, LDB17, RAD9, YFH7, ULI1, ERJ5, KEG1, NEO1, MCD4, SIL1, GAS5, ASE1, TAD2, KAR2

ChIP (direct evidence; PMID 37099808). Strain 288c. Condition: YNB medium. Genes bound (4):
DUR12, STP1, GLN3, SSY5

EMSA (direct evidence; Mori 1998, PMID 9545334). Strain S288c. Genes bound (3):
PDI1, EUG1, LHS1

lacZ - wt vs TF mutant (indirect evidence; Suh 2000, PMID 10618381). Strain S288c. Condition: reductive stress (exogenous DTT). Genes positively regulated (1):
FMO1

 (Spode 2002, PMID 12051917). Strain S288c. Genes regulated, sign not stated (4):
COS2, COS7, COS5, COS3

Northern blot - wt vs TF mutant (indirect evidence; Ogawa 2004, PMID 15009095). Strain S288c. Condition: SC(-Leu) medium + tunicamycin (5 µg/mL) for 1h. Genes positively regulated (1):
HAC1

Northern blot - wt vs TF mutant (indirect evidence; Schröder 2004, PMID 15141165). Strain SK-1. Condition: Nitrogen starvation. Cultures grown to mid-log phase and resuspended in C-SPO medium to nitrogen starvation. Genes negatively regulated (1):
SPO13

Northern blot - wt vs TF mutant (indirect evidence; Takemori 2006, PMID 16292667). Strain S288c. Condition: unfolded protein response (induced by dithiothreitol); cells grown to mid-log phase in YPD. Genes positively regulated (1):
ERO1

Microarray analysis - wt vs TF mutant (indirect evidence; Kimata 2006, PMID 16371132). Strain BY4742. Condition: Non-stressed vs tunicamycin (TM)-treated (2 microg/mL, 1 h) wt (WT) cells and cells harboring HAC1i mutation (HAC1u cells (Ire1-HAC1 pathway completely blocked) vs HAC1i cells (Ire1-HAC1 pathway constitutively activated) cultured without extrinsic ER stress). Genes positively regulated (4):
ARO5, SWP1, YMR315W, YOR289W

Microarray analysis - WT vs TF Deletion (indirect evidence; Reimand 2010, PMID 20385592). Strain BY4741; S288C; R1158. Condition: Standard YPD conditions Dataset ewxtracted from The Longhorn Array Database (LAD). Transcription factor gene deletion. Genes negatively regulated (24):
PHO5, PHO89, CTR86, PHM6, AGX1, RMD8, SEC9, YGR111W, YGR164W, PEX35, RPS27B, RSM25, RPR2, PHO90, YLL067C, CCC1, MRPL15, LEU3, RCH1, SAS5, GPN2, ARG2, UTP18, YFL013W-A

Microarray analysis - WT vs TF Deletion (indirect evidence; Reimand 2010, PMID 20385592). Strain BY4741; S288C; R1158. Condition: Standard YPD conditions Dataset ewxtracted from The Longhorn Array Database (LAD). Transcription factor gene deletion. Genes positively regulated (20):
VID24, YDR215C, NPP2, SMB1, UBC6, SPT15, YFL068W, YFL032W, HAC1, DIE2, ECM14, YHR219W, BAT2, YRA2, ERO1, YRF1-7, SWI1, HOS1, BRN1, KAR2

RT-PCR - wt vs TF mutant (indirect evidence; Herzog 2013, PMID 23794510). Strain S288c. Condition: aminoacid starvation (3-amino-1,2,4-triazole). Genes positively regulated (2):
GCN4, FLO11

Microarray analysis - wt vs TF mutant (indirect evidence; Hou 2014, PMID 24237754). Strain S288c. Condition: DTT inhibition. Genes positively regulated (5):
UBC5, BLM10, HUL5, UFD1, HRT1

Microarray analysis - wt vs TF mutant (indirect evidence; Hou 2014, PMID 24237754). Strain S288c. Condition: DTT inhibition. Genes negatively regulated (1):
SEC65

GFP - wt vs TF mutant (indirect evidence; Low 2014, PMID 24722431). Strain S288c. Condition: ER stress. Genes positively regulated (2):
ERV29, YIP3

Microarray analysis - wt vs TF mutant (indirect evidence; Weindling 2015, PMID 25600811). Strain S288c. Condition: DTT inhibition. Genes positively regulated (1):
SIR2

Western blot - wt vs TF mutant (indirect evidence; Lee 2017, PMID 27554843). Strain BY4741. Condition: 4 mM DTT for 60 minutes. Genes positively regulated (1):
HOG1

lacZ - wt vs TF mutant (indirect evidence; Lee 2017, PMID 27554843). Strain BY4741. Condition: 2 mM DTT for 2 hours. Genes positively regulated (1):
KAR2

RT-PCR - wt vs TF mutant (indirect evidence; Kimura 2017, PMID 28429799). Strain BY4741. Condition: 4 mM dithiothreitol (DTT). Genes positively regulated (1):
GAL83

Western blot - wt vs TF mutant (indirect evidence; Kimura 2017, PMID 28429799). Strain BY4741. Condition: 4 mM dithiothreitol (DTT). Genes positively regulated (1):
GAL83

RT-PCR - wt vs TF GOF overexpression (indirect evidence; PMID 36255243). Strain BY4742 . Condition: SC medium. Genes positively regulated (1):
KAR2

RT-PCR - wt vs TF mutant (indirect evidence; PMID 37269946). Strain BY4742. Condition: YNB media with 75 μM inositol - arginine. Genes positively regulated (1):
GPC1

RT-PCR - wt vs TF mutant (indirect evidence; PMID 37269946). Strain BY4742. Condition: YNB media with 75 μM inositol + DTT. Genes positively regulated (1):
GPC1

RT-PCR - wt vs TF mutant (indirect evidence; PMID 37269946). Strain BY4742. Condition: YNB media with 75 μM inositol + tunicamycin. Genes positively regulated (1):
GPC1

RT-PCR - wt vs TF mutant (indirect evidence; PMID 37269946). Strain BY4742. Condition: YNB media with low (10 μM) inositol. Genes positively regulated (1):
GPC1

RT-PCR - wt vs TF mutant (indirect evidence; PMID 37269946). Strain BY4742. Condition: YNB media with low (10 μM) inositol + tunicamycin. Genes positively regulated (1):
GPC1

 (Cox 1996, PMID 8898193). Strain S288c. Genes regulated, sign not stated (1):
KAR3

RT-PCR - wt vs TF mutant (indirect evidence; Cox 1996, PMID 8898193). Strain S288c. Condition: tunicamycin treatment. Genes positively regulated (1):
KAR2

Northern blot - wt vs TF mutant (indirect evidence; Nikawa 1996, PMID 8932376). Strain S288c. Condition: tunicamycin treatment. Genes positively regulated (1):
KAR2

Northern blot - wt vs TF mutant (indirect evidence; Kawahara 1997, PMID 9348528). Strain S288c. Condition: SC medium; mid-log phase. Genes positively regulated (6):
PDI1, EUG1, FPR2, LHS1, SCJ1, KAR2

 (Mori 1998, PMID 9545334). Strain S288c. Genes regulated, sign not stated (1):
KAR2

Microarray analysis - WT vs TF Deletion (indirect evidence; Kimata 2006, PMID 16371132). Strain BY4742. Condition: Grown in SD medium (2% glucose, 0.66% yeast nitrogen base and appropriate auxotrophic supplements) solidified with 2% agar; or in liquid SC medium (SD medium supplemented with amino acids and vitamins) at 30 °C. Transcription factor gene deletion. Genes positively regulated (197):
YAL065C, YBR137W, YSY6, SMP1, DER1, PBP2, COS2, MGR1, PDI1, COS7, HXT15, THI13, NUS1, HNT1, YDL124W, PMT1, PMT5, YDR209C, CPP2, ARH1, URH1, DFM1, GPI17, TSA2, YDR476C,
LPP1, EUG1, FPR2, HLR1, IRC4, PAU10, SOM1, FCY21, VTC1, SBH1, MYG1, COS4, SNZ3, THI5, YFL032W, ULI1, KEG1, PAU11, RMR1, TOS3, SOH1, SCS3, STF2, MSP1, ACB1,
RTS3, PEX35, LSC2, COQ6, ERV29, PAU12, COS6, COS8, PAU13, DOG2, DOG1, CHS7, OYE2, YIL108W, HOP1, SEC11, YPS6, PAU15, YIR043C, YIR044C, PAU1, INO1, LSM8, MDE1, HIT1,
OPI3, YJR079W, ECM27, LIH1, THI11, HXT16, SOR1, COS5, PAU16, FAT3, MCD4, GFA1, LHS1, GAP1, PAU18, PAU17, PAU23, ERG27, LCL2, YPS1, YLR126C, ASP3-1, ASP3-2, ASP3-4, SEC72,
MET17, ORM2, ATG17, NBP1, PAU4, COS3, ERO1, TSA1, PLB1, HXT2, YET2, ARA2, YMR090W, MED11, ADD37, YMR187C, SPG5, SCJ1, PAU19, COS1, SNZ2, RIM21, MPA43, PPN2, SPS19,
CYB5, TPM1, GCD10, YIP3, NCE103, PBI2, YNR025C, SEC12, ALG12, EGO4, YNR061C, COS10, THI20, YOL037C, SIL1, TOS7, HRD1, ALG6, KTR1, OST2, BFR1, DFR1, CLP1, MPD1, PMT3,
TYE7, GDH1, FRE3, THI21, HUT1, YPL162C, SEC62, MRX11, VTC3, RET3, MRL1, ASA1, DPM1, FLC2, AIM2, BOL3, ERV46, RBG1, MTW1, PRP45, FRT2, MAK16, PMT2, SYN8, CYS3,
MDM10, SPO7, FUN14, ERP2, ERP1, SWD1, MIX23, ROX3, YBL083C, RIB1, RCR1, GRX7, NRG2, TAD2, KAR2, YDR034C-C, YLR410W-A, YBL101W-A, YCL020W, YDR261W-B, YFL002W-B, YLR410W-B

Microarray analysis - WT vs TF Deletion (indirect evidence; Kimata 2006, PMID 16371132). Strain BY4742. Condition: Grown in SD medium (2% glucose, 0.66% yeast nitrogen base and appropriate auxotrophic supplements) solidified with 2% agar; or in liquid SC medium (SD medium supplemented with amino acids and vitamins) at 30 °C. Transcription factor gene deletion. Genes negatively regulated (130):
PHO3, PHO5, EHT1, RPS6B, RPS14A, YCR102C, HO, RPL13A, RPP1A, RPL31A, RPS29B, RPS11A, KRS1, TPS2, HOM2, YDR222W, HXT7, HXT6, HXT3, ATO3, RPS17B, RPS18A, SIT1, UTR2, CYC7,
MNN1, TIR1, RPL34A, RNR1, RPS24A, MET6, RPS8B, RPS26B, RPL2A, RPS26A, COX4, RPL9A, RPS2, MF(ALPHA)2, HNM1, OCH1, RPL24A, RPS25A, RPL24B, PFK1, RPL8A, WSC4, RPS20, RPL14B, FUR1,
PHO12, RPL16A, COX5B, RPS24B, RPL34B, OPT1, ELO1, RPS14B, SWE1, RPL17B, RPS21B, SOD1, RPS4A, CWP2, CWP1, TEF4, UGP1, MAE1, RPS21A, RPL8B, TPO1, RPL15A, RPS31, FRE1, YCS4,
ACO1, RPS22B, RPS29A, RPL31B, INA1, RPL6B, RPL6A, RPS18B, FET3, YTA12, ASC1, GAT2, PFK2, RPL20A, ADH6, RPL18B, RPS3, YGP1, RPL9B, IDH1, ZPS1, RPS19A, DDR2, RPP2A, TIR2,
RPS7A, PFY1, RPS10A, RPL36B, RPL21B, ALD6, YPR044C, SEC8, CTR1, RPS23B, YAR068W, PHO11, RPL32, RPL23A, RPS8A, RPL4A, RPS11B, YRO2, TIP1, ECM33, RPL19A, ARG3, YER137C-A, YGR038C-A, YAR010C,
YLR157C-B, YOR142W-A, YPR158C-C, YHR214C-C, YJR029W

Microarray analysis - wt vs TF overexpression (indirect evidence; Chua 2006, PMID 16880382). Condition: Cells grown in selective medium supplemented with 2% raffinose before induction with 2% galactose for 3 h. Genes negatively regulated (197):
PHO3, YPC1, MBA1, PGK1, HXT15, HO, GGC1, SFA1, KNH1, STP4, MCD1, GAL3, GCV1, CCW22, HTB1, HTA1, YDR239C, GIC2, IPK1, HXT7, HXT6, YHP1, DSF1, HXT13, PRB1,
SDD1, URA3, PMP2, TIR1, FCY2, FCY22, GPP2, VHR2, RNR1, DSE1, PET122, IGD1, HXK1, RMR1, YGL138C, PCL10, GPG1, CDC20, OCH1, AGA2, SCW11, ALK1, MSB2, YGR045C, TFC4,
MEP1, YGR122W, TDH3, YHB1, MPC3, RAD2, ETP1, GPA1, BCD1, FSH1, MSR1, HXT4, SKG6, SPO12, SPO16, AIM20, RPI1, MAM33, RGI2, BAR1, HXT9, ELO1, ASG7, CIS3, FAR1,
INO1, TDH2, PET191, CYC1, JEN1, MIA40, ASH1, FAS1, HAP4, CWP2, CWP1, MDH1, FBA1, SFK1, MSA2, PTR2, SDH2, NFG1, PDC1, MLO50, ERG3, GAL2, RAX2, YLR108C, AHP1,
CCW12, USB1, YLR152C, TAG1, YLR177W, SAM1, HMX1, ATP14, EXG1, ACO1, TMA10, INA1, DIF1, YLR460C, TSL1, HUG1, SUR7, PRP39, CDC5, MIX17, JLP2, FDO1, YIM1, ECM5, GCV2,
ICY1, CLN1, GAS3, MRPL44, HOR7, ADH2, FET4, EGT2, RFA2, MRPS18, TOS6, PCL1, WSC2, PDR16, IBD2, YGP1, ALF1, AAH1, NIS1, APJ1, IDH1, HHF2, SAM50, PBI2, NRM1,
DSE4, HXT17, MAN2, HXT11, NDJ1, PKH2, ADH1, ATP19, ARG1, CSI2, YOR012W, CIN5, CYT1, TUF1, SRL1, TPO4, SFG1, SNC2, CLN2, PRM3, SVS1, HHO1, HOS3, RGL1, SUR1,
ECM23, HAL1, ATP20, CLB2, NCE102, GPH1, BDH1, CDC19, SEN34, YAR068W, PRX1, FUS3, ACH1, ALK2, HTA2, HTB2, HHF1, ALG14, ECM33, SIP4, TDH1, IRC8

Microarray analysis - wt vs TF overexpression (indirect evidence; Chua 2006, PMID 16880382). Condition: Cells grown in selective medium supplemented with 2% raffinose before induction with 2% galactose for 3 h. Genes positively regulated (49):
ERV15, APE3, COS2, APA1, MGR1, THI13, AIR2, UBX3, VPS41, URH1, DFM1, EUG1, ERJ5, BNA6, TRP5, LEU1, BGL2, PIG2, CBR1, MNT3, YIR044C, ATG27, IME1, MCD4, TEF4,
LHS1, NAP1, RKM5, STE11, ERO1, ERG13, FPR3, FAR3, ADD37, RTP1, SCJ1, NRD1, FPR1, LAT1, BRE5, ZPS1, SIL1, YOL024W, CLP1, TRE2, PRO2, MRN1, IPP1, KAR2

Microarray analysis - WT vs TF Deletion (indirect evidence; Hou 2014, PMID 24237754). Strain cen.pk-113-5D. Condition: The strains were inoculated into SD-Ura medium and grown to OD600 nm = 0.4. 2 mM DTT was added into the medium to induce ER stress for 2 h. Genes negatively regulated (1268):
PAU8, FLO9, NHP6B, TIM12, RXT2, FES1, SND3, RAD16, LYS2, TKL2, MUD1, ATG14, CKS1, YBR137W, ATG42, RTC2, ICS2, AMN1, YSY6, POP7, SSE2, SEC66, ECM31, DTR1, PCH2,
DER1, MCM7, COS111, DUR12, AME1, PYC2, OM14, DAD3, VHC1, ERT1, THI2, VVS1, ALG7, ISW1, YBR259W, YPT10, DPB3, HAB1, BSD2, CTP1, SUL1, MAL31, COS2, KRR1, LRE1,
APA1, POF1, MGR1, PDI1, FRM2, AGP1, SGF29, YCL002C, RER1, ADY2, MAK31, HSP30, PMP1, RRT12, BUD23, ARE1, TVS1, SOL2, TRX3, OCA4, HMRA2, HMRA1, YCR102C, PAU3, THI13,
YPD1, HO, HBT1, FMP45, PRR2, SHR3, YDL211C, UGA4, YCX1, RTN2, MGT1, NUS1, ARF1, MRX19, PCL9, GID12, UGX2, FAP7, LDB17, BPL1, ARF2, HNT1, YDL124W, EXP1, IWR1,
YDL114W, TMA17, GET3, PMT1, PMT5, RAM1, NUR1, LUC7, YDL085C-A, NDE2, MRK1, MDH3, CBS1, COX9, PSA1, SLC1, KNH1, STP4, MRX9, DIA3, GPM2, OSH2, NHP10, SNQ2, PSF1,
RAD61, DAD1, KCS1, MLG1, GCV1, ATG31, NSI1, VPS54, RAD28, MIX14, MRH1, LYS14, YDR034C-A, HEM13, RPC11, DET1, EMC10, AIM7, DOA4, FMP16, PPH3, RAD55, SHU2, PET100, TFB5,
SSS1, RRP1, TMS1, FOB1, ALT2, TMA64, INO2, YDR124W, ECM18, MRX16, RUB1, TAF10, CDC37, STB3, HSP42, ARG82, CSN9, NVJ3, SND1, CAB5, SPC19, RAV2, COQ4, UME6, MSS4,
CPP2, AHA1, ADR1, YDR222W, CRF1, HTB1, HTA1, COX20, LYS4, FMN1, CTA1, HSP78, YAP6, DIN7, CCC2, PMP3, PHM6, DPP1, ZIP1, NSE3, SUR2, GPI11, RSC3, CPR5, PIB1,
RAD34, IPK1, SWA2, DAD4, ASP1, TIM11, YCG1, PEX3, MRX8, YDR338C, HXT7, SVF1, YPQ2, CNL1, TFC6, SEM1, MOR1, KEI1, FRQ1, ARH1, ATP17, SDH6, HPT1, URH1, PDR15,
DFM1, RRP17, DYN2, YHP1, HEH2, TFB3, MFA1, SDC1, PEX29, PHO8, IZH1, LCD1, LPP1, GMC1, GRX2, EMI2, GRH1, EUG1, FPR2, HLR1, KRE28, IRC4, YEL073C, SIT1, CIN8,
SDD1, IES6, CYC7, UTR4, UTR5, SPF1, BUD16, YEL025C, GEA2, TIM9, EAF5, PMP2, GTT3, UBC8, MIT1, PMI40, PRP22, CHO1, GAL83, MIG3, CHZ1, PHM8, GLN3, ERG28, SPO73,
PIC2, FCY21, RGI1, ARG56, VTC1, YOS1, ICP55, YER079W, SBH1, SHC1, AST2, SSA4, RTT105, DSE1, NSA2, LCP5, GLC7, FTR1, LSM5, SPI1, OXA1, MYG1, SPT2, RAD24, ECM32,
AAD6, AGP3, AQY3, DAK2, ALR2, SEC53, HAC1, GAT1, GNA1, HSP12, CMK1, GSY1, IGD1, ULI1, CDC26, ERJ5, KEG1, HXK1, YGL258W-A, VEL1, MNT2, ADH4, ZRT1, RMR1, HAP2,
SAP4, BOL2, YPT32, SIP2, POX1, EMP24, TPN1, TOS3, RCK1, AMS1, PEX14, INO80, RRT6, GPI10, FLC3, SOH1, SCS3, PRP43, ARO5, YGK1, LIF1, MIY3, MPC1, PUS2, ERV14,
TYW3, MIG1, AGA2, SCW11, PIB2, ALK1, LEU1, PMA1, RPN14, STF2, MCY1, DPC29, MTL1, MSP1, IMO32, TIM21, YGR035C, ACB1, SCM4, MCO32, COX18, SPT4, GID10, ROM1, YGR079W,
PDC6, CTT1, TEL2, CLB1, MEP1, VSB1, YGR130C, SKN1, GTO1, RTS3, GTR2, PEX35, YIP1, QCR9, BUB1, SNG1, YGR201C, PCT1, TDA10, TRX2, BNS1, SPG1, LSC2, SDA1, CPD1,
SOL4, MGA1, COQ6, GND2, EFG1, YGR272C, RTT102, YOR1, ERV29, BIO2, GUT1, WSC4, YHL026C, RIM4, SPO11, OPI1, QCR10, TIM10, YSC83, ARG4, DAP2, YHR033W, VMA10, DOG2, DOG1,
DDE1, INM1, FSH1, COX6, CUP1-1, YHR054C, HTD2, TRM5, LAM4, LRP1, HXT4, HXT5, SFB3, KIC1, GRE3, EPT1, SPL2, SPS100, YHR140W, DSE2, CRP1, MTC6, SPO16, LIN1, REC104,
KEL1, PEX18, YAP1801, CTR2, GPI16, UTP9, PAU14, CSS1, YIL165C, NIT1, POT1, AIM20, GUT2, REV7, OM45, ASG1, STH1, QDR1, RPI1, SDP1, COX5B, SEC24, SLM1, SHQ1, SGA1,
LYS12, YIL089W, AIM19, HOP1, MMF1, PCL7, SYG1, PIG2, APQ12, PRM2, EMA17, EMC5, ATG45, FAF1, YIL014C-A, TIR3, URM1, BET1, YIL001W, MPH1, IST3, YIR016W, SEC11, DAL3, MGA2,
LYS1, REE1, IMA5, NCE101, ACO2, ELO1, CDC6, GON7, ASG7, YJL163C, FAR1, INO1, ROQ1, RPB4, GLG2, LCB3, YJL132W, IME2, LSB6, SAP185, MRPL49, CYR1, SYS1, COX16, MHO1,
CAL4, TES1, REC107, LSM8, MDE1, HUL4, KCH1, HIT1, CDC8, APS2, TOR1, YAE1, LIA1, OPI3, HOC1, YJR079W, EAF6, ACF4, TMH11, STE18, BIR1, YJR096W, VPS25, ECM27, LIH1,
CPA2, NNF1, YJR114W, YJR115W, TDA4, JHD2, RSF2, MNS1, XPT1, MCM22, HIR3, IPA1, DAN4, AAD10, ADD66, DPH2, FAT3, ZRT3, TPO5, MRPL38, MCD4, NNR2, MCR1, RPC25, CMC1,
PMU1, RRN3, VPH2, RAD27, ABF1, KTI12, HAP4, YKL107W, AAT1, MBR1, YKL091C, SRX1, MDH1, HOT13, LHS1, YKL063C, BLI1, TOA2, TMA19, LPX2, ELM1, RGT1, TCD2, GPX1, URA6,
RAM2, LAC1, SFT1, YKR005C, FOX2, IRS4, SPO14, DAL80, SPC34, GAP1, YKR041W, FMP46, TRK2, RHO4, GLG1, CCP1, GPT2, AIM29, ECM4, MTD1, PAU18, JLP1, YCT1, FRE6, IRC19,
FRA1, HSP104, POM33, KNS1, EMC6, COX17, YLR001C, THI73, TEN1, ADE16, YLR030W, YLR031W, COX12, YLR046C, EMA19, FCF2, NRS1, SHM2, PER33, XYL2, BOS1, SIC1, EMP46, APC9, LCL2,
SEN2, YLR108C, SRN2, YLR125W, YLR126C, ZRT2, ACE2, USB1, RKM5, PCD1, ASP3-1, YLR156W, SHH4, YLR177W, TOS4, MDL1, ATG26, PEX13, UPS1, YKE2, HRD3, MSC3, UCC1, ADY4, ARV1,
SYM1, HAP1, GSY2, YPT6, TMA7, PDR8, SMD2, DBP9, YLR278C, CTS1, COQ11, SEC72, YLR297W, ECM38, ATG39, CWC24, YLR326W, CIS1, ORM2, LUG1, ATG33, VPS38, YLR363W-A, GRX8, VID22,
SEC61, CSR1, RPS29A, COX8, GAG1, BLS1, ATG17, SPP382, MAG2, ECM30, NGK1, FMP27, NBP1, YLR460C, PAU4, ERO1, MSC1, YML108W, CAC2, TSL1, TAF13, VPS9, RPM2, AIM33, TDA9,
WAR1, SMA2, ORC1, HUG1, SPC2, CYB2, SUR7, SRC1, RCF1, USA1, TSA1, YOX1, ERV25, GLO1, VRL1, YPT7, AIM34, PLB2, PLB1, HXT2, SEC59, PEX9, UBC7, FAR8, RSF1,
EIS1, HOF1, YET2, STB2, STV1, AAC1, FET3, SEN15, NAT4, TVP18, ABF2, CTF18, ISF1, YMR085W, PDL32, YMR090W, PGM2, SPG4, MED11, YMR114C, SHH3, ADE17, PKR1, DLT1, SAS2,
PSO2, CIN4, LDO16, SWP1, TPP1, MRPS8, YMR158C-A, INP2, ALD3, PAI3, SIP18, CTL1, YMR181C, ADD37, RTP1, YMR187C, GCV2, SPG5, ICY1, YMR196W, YMR206W, YMR209C, DML1, SCJ1, SKY1,
TRS130, ESC1, RNH1, YHM2, ZRC1, ADG3, GAD1, GTO3, MLO1, COX7, YMR262W, CUE1, URA10, SCS7, GPI12, DSS1, TDA1, GOT1, JNM1, PRC1, YMR315W, FET4, YMR321C, SNO4, ERR3,
MDJ2, EGT2, YPT11, CUS2, HCH1, BOR1, BNI1, ALP1, BSC4, ATX1, FOL1, RTC4, TEX1, MPA43, CWC25, SUI1, LAP3, YTP1, YNL234W, PDR16, SSU72, MGS1, PPN2, RAP1, PEX17,
VID27, SPS18, SPS19, NNR1, YNL195C, YNL194C, YNL193W, RHO5, MDG1, APC1, PSD1, YNL162W-A, YGP1, PGA2, ALF1, LSM7, YNL146W, MFA2, MPF1, MEP2, AAH1, CPT1, NRK1, SPC98, ESBP6,
MRP35, MLS1, DMA2, YNL115C, CYB5, YAF9, AVT4, PHO23, TPM1, APJ1, SUN4, AQR1, MTQ1, GCD10, VAC7, COX5A, SFB2, YIP3, GPI15, YNL033W, HHT2, EFM6, FAP1, YNL018C, PBI2,
HEF3, PYP1, IDP3, HRB1, ATG3, MRPL50, SEC12, ALG12, HUB1, SOL1, EGO4, ZRG17, AGA1, LYS9, BIO5, BIO4, BIO3, YNR061C, DSE4, PDR18, COS10, YOL159C-A, ENB1, HPF1, ZPS1,
GRE2, PEX11, ARG8, GAS4, YOL131W, YGK3, RRI2, MSN1, ZEO1, INO4, MPD2, MHF1, PHM7, IRA2, ATP19, NBA1, GPD2, ARG1, YOL057W, THI20, DDR2, RRT8, PSK2, SMC5, SIL1,
HRD1, HTZ1, TOP1, IZH2, ALG6, YSP3, TIR4, TIR2, AUS1, YOR012W, HSP10, AKR2, CYC2, IRC23, RSB1, TMC1, VHS3, YNG1, UFE1, BUD21, LPX1, TMA46, KTR1, CRC1, RAS1,
OST2, YOR111W, TRS33, GCY1, CAT5, PNO1, SPP2, ATG40, PNS1, YRM1, DCS2, MED4, ALE1, HEM15, GAC1, SYC1, DCI1, YOR186W, THI72, PEX27, BFR1, ODC2, ISU2, WTM2, DFR1,
CLP1, TUM1, TMA16, SEC63, OSW1, HNT3, DSE3, HUA2, MPD1, YOR289W, YOR292C, CPA1, MCH5, DGK1, SPS4, FAA1, HSH49, PMT3, FRT1, KRE5, YOR342C, TYE7, PYK2, PUT4, MEK1,
GPB1, ALD4, GDH1, AMF1, FIT2, FIT3, YOR387C, PAU21, SAM4, ATP15, KAR9, YPL264C, THI21, YPL257W, ATG41, YPL247C, HUT1, HSP82, USV1, CHP1, GRE1, FMP40, SAR1, CSM4, GUP2,
MF(ALPHA)1, UIP4, CUP9, TRE1, OYE3, DAP1, MLH3, YPL162C, PET20, AIM44, TGS1, PXA1, NOP53, COX11, TBF1, HHO1, RNY1, PEX25, EEB1, SEC62, NOG1, SSU1, SEC16, YTA6, PDR12,
LCL1, MRX11, YPL039W, PMA2, VTC3, CTF19, MRPS16, RET3, NCR1, LSP1, ULA1, HAT1, YPR003C, ICL2, HAA1, SUT2, CMR3, YPR015C, MCM4, SDD4, ATH1, YOP1, CSR2, NTO1, ERV2,
TIP41, MCM16, NHP6A, JID1, FCY1, HOS1, LTP1, MRL1, ASA1, SUA7, RDS3, MRPL51, ISR1, GLD1, CLB2, YPR127W, SCD6, MEP3, LOA1, NCE102, SUE1, URN1, TPO3, CUR1, GPH1,
MRP2, CSA1, SEC23, DPM1, GDB1, AQY1, OPT2, GDH3, BDH2, BDH1, ECM1, GPB2, PEX22, ACS1, GCV3, MTW1, POP5, PRP45, SNC1, SAW1, PMT2, LDS1, PSK1, SYN8, FUN14,
ERP2, SSA1, ERP1, MST28, FLO1, PHO11, PAU9, MIX23, ECM21, MRX3, ROX3, MRP21, HOI1, CDC27, ALG3, SSA3, KTI11, KIP1, CMC2, SEC17, MOH1, ERD2, RIB1, YBL029C-A, YBL029W,
YBL028C, HAP3, RFT1, POP8, ACH1, HIR1, LDB7, UTP20, HTB2, ECM15, RER2, UGA2, FLR1, HHF1, MNN2, GAL1, POA1, ETR1, YPK3, EDS1, FIG1, GIP1, FMP23, YRO2, TSC3,
CNM1, NRG2, TIP1, TAT1, HSP26, UBC4, GWT1, ARG3, PRY1, PRY3, ICS3, SMC3, JEM1, LAS21, IKS1, ZAP1, TDH1, MTR4, SDH9, MHP1, SNX4, TAD2, KAR2, YAL067W-A, YBR196C-A,
YBR200W-A, COQ21, YCL012C, YDR003W-A, LYS20, YER053C-A, YER078W-A, YFL041W-A, YGR146C-A, YGR204C-A, YHR007C-A, YHR086W-A, YHR175W-A, DPI8, MCO6, LSO1, YJR151W-A, YKL183C-A, YKL068W-A, LYS21, YLR285C-A, YML100W-A, YMR030W-A, GIP2, YMR175W-A,
MIN3, CMC4, YMR272W-B, YNL277W-A, AMK1, KSH1, YNR075C-A, YOL155W-A, YOR032W-A, COA2, YPL119C-A, YPL038W-A, YBR196C-B, YJL077W-B, SUS1, YBL101W-C, YGR174W-A, YPR159C-A

Microarray analysis - WT vs TF Deletion (indirect evidence; Hou 2014, PMID 24237754). Strain cen.pk-113-5D. Condition: The strains were inoculated into SD-Ura medium and grown to OD600 nm = 0.4. 2 mM DTT was added into the medium to induce ER stress for 2 h. Genes positively regulated (1580):
PHO3, PBY1, EXO84, SIF2, IML3, AIM3, ALG1, GRS1, TFC1, PTC4, VMA2, SHE3, SUP45, MRPS9, YSW1, SPP381, RPB5, SLI15, TOS1, TYR1, NPL4, UMP1, SWD3, RPS6B, SMP1,
RPS9B, RPL21A, RIM2, MED8, BEM1, MET8, HPC2, YBP1, PCS60, TDP1, MCX1, ROT2, ARC40, ABD1, GPX2, HIS7, ARO4, SPO23, MTC4, RGD1, SHM1, UBX7, RIF1, DUG2, SSH1,
YBR284W, YBR287W, APM3, SNF5, VBA2, MAL32, YCL068C, MRC1, PRD1, SPS22, EMC1, GFD2, STE50, HIS4, RNQ1, FUS1, NFS1, DCC1, STP22, LDB16, YCL001W-A, CIT2, DFP3, CTO1, RBP95,
PET18, YCR023C, NPP1, RHB1, FEN2, SYP1, RPS14A, ELO2, PHO87, RSC6, THR4, PWP2, HCM1, SED4, RSA4, SRB8, TUP1, ABP1, CDC39, CDC50, GIT1, YCR099C, EMA35, COS7, YDL241W,
GYP7, MFG1, PTP1, SSB1, GCS1, SHS1, WHI4, CDC13, TIM22, HEM3, MRPL11, GGC1, UFD2, RBS1, VMA1, PAR32, CDC9, ENT1, CMR1, MSH5, COP1, CCT4, RPO21, RDI1, PPH21,
SRF1, RPP1B, PCL2, HEM25, CYK3, NUP84, TRM3, QRI1, DUN1, RPS16B, RPL13A, RPP1A, VAM6, RPL31A, AHK1, YET3, IDP1, RPS29B, USO1, YDL057W, NAT1, PUS9, SLM3, ARP2, GPD1,
CDC7, TSC13, NOP1, SLX5, GRX6, APC11, RAD57, DAS2, SES1, RPS11A, REG1, ARO3, KRS1, BAP3, VMS1, DBF4, PST1, TGL2, YDR061W, LCB2, RPS13, RRG1, IPT1, AFR1, RLI1,
SPO71, YDR109C, MRPL1, SWF1, ARO1, RGP1, HPR1, DOP1, EKI1, HOM2, SEC1, SUP35, RVB1, NUP42, CBS2, RKM2, GCD6, TCP1, UPC2, ADK1, PRP42, AMD2, PAM1, BTT1, MET32,
CHL4, RMD5, RKM4, EXG2, HEL2, SRP101, DPL1, PRO1, GIC2, OMS1, HIM1, MCM21, YFT2, PEP7, UBX5, MSN5, FCF1, YDR341C, PAL1, ATP22, SBE2, TRR1, TRP4, DXO1, CTS2,
VPS74, BCS1, RGA2, ARO10, RPP2B, EFT2, CIN10, UBA2, RPT3, SXM1, UTP5, ERD1, RPL12B, SIP1, RPN9, CYM1, NPL3, PPM1, GPI19, DOT1, UGO1, TRS31, PRP3, CWC21, KRE2,
VPS72, VPS60, RIB3, SLD5, RSM28, SEC20, RPL37B, PLM2, GIN4, SLF1, AGE1, RBA50, CAB1, FDC1, DLD3, NPR2, PCM1, HAT2, RPL12A, AFG1, RML2, PAU2, FRD1, GLY1, GTA1,
UTR2, RAD23, URA3, PXP1, NPP2, EDC3, VAC8, GCN4, YEA4, IRC22, NUG1, TMA20, BIM1, ISC1, RPN3, PRO3, YAT2, GCD11, YPT31, YER034W, EDC2, HVG1, YER039C-A, MEI4, ACA1,
RPL34A, GPP2, ICL1, RNR1, RPS24A, AIM9, SER3, UTP7, ILV1, TRP2, RAD51, RPS8B, NUP157, MAM1, GLE2, RPL23B, SHO1, YCK3, COM2, PMD1, YER134C, YER137C, MAG1, DDI1, UBP5,
PEA2, YER158C, BUR6, GCG1, BCK2, CCA1, ADK2, RAD3, PDA1, TOG1, PUG1, YER187W, YFL065C, YFL064C, RGD2, OTU1, YFL040W, TUB2, MOB2, RPL22B, AGX1, CAK1, IES1, YFL012W, HXT10,
WWM1, SMC1, SPB4, DEG1, SAD1, YFH7, GCN20, UBP6, DCV1, IOC3, YFR018C, PES4, MET10, RPL2A, RRT5, PHO4, RSC8, DUG1, MRX20, RPN12, COS12, HXK2, RTG2, HFM1, PDE1,
GUS1, ANK1, YGL230C, VRG4, COG1, EDC1, MDM34, SKI8, SPT16, CHC1, ARO8, YIP4, MDS3, GCN1, HOS2, RPS26A, YGL185C, STR3, MND1, GTS1, MPT5, ROK1, SPO74, SUA5, PMR1,
ARI1, CDC43, NUT1, TIP20, PCL10, SNT2, CEG1, MET13, MON1, RPS2, NAB2, COQ8, NSA1, CUE3, RMD9, MLC1, ARC1, LSG1, SRM1, NUP145, KXD1, DBP3, RPL7A, AFT1, SGF73,
MRH4, YBP2, PKP2, SDS23, PRM8, TIF4632, RPT6, RIM8, RNA15, HEM2, YGL039W, OCH1, VIR1, RPL24A, RPL30, CWH41, TRP5, KAP122, PDR1, ERG4, ERG26, SWC4, PRP18, ECT1, SNU71,
MSB2, YGR017W, GSC2, CAX4, KSS1, NQM1, RME1, TAM41, FMP48, YGR054W, MUP1, SPR3, ADE6, PAC10, TWF1, GCD2, MRP13, UTP22, PRP31, DBF2, VAS1, MDR1, PCP1, SHY1, NUP57,
COG2, PPT1, ASN2, LSB1, THI4, ENP2, ECL1, RPL24B, GPC1, CCM1, RSR1, YGR153W, CYS4, PTI1, MTR3, TIF4631, MRPS35, PUS6, MSM1, RBG2, ERG1, PBP1, RNR4, TIM13, TYS1,
TFG1, HGH1, CRH1, XKS1, SKI6, FYV8, ELP2, ADE3, CIR1, SER2, RPS0A, TOS2, HSV2, DIE2, SMI1, PHO81, YGR237C, YAP1802, RIE1, APL6, YGR266W, HUA1, ZUO1, COS6, COS8,
DFP4, YHL042W, MUP3, VMR1, RPL8A, RIM101, AIM17, APM2, MCO14, YHL017W, RPS20, YLF2, OTU2, PRS3, ETP1, STE20, MRP4, HSE1, RPL14B, ERG11, TDA3, VPS29, ARD1, DED81, YHR020W,
RPS27B, MAS2, THR1, RPN1, YHI9, SLT2, MSC7, SRB2, NCP1, MED6, RPP1, SSZ1, RRP3, DYS1, RRP4, QNS1, NMD2, IRE1, STE12, NAM8, GAR1, YNG2, HXT1, PAL2, SBE22,
TRR2, CDC12, GGA2, CTM1, UBA4, APE4, BZZ1, TOM71, SET1, NDT80, ANS1, FUR1, YHR131C, NSG1, YCK1, DCD1, DNA2, SPC97, ROF1, KOG1, IKI1, ERG9, EGD2, MDM31, RIX1,
RPN10, PPX1, RPS4B, SKN7, BAT1, CRG1, YHR210C, IMD2, RPL40A, PAN6, AXL2, TMA108, FLX1, RPL16A, MET18, SIM1, POG1, QDR2, PRM5, HIS5, HPM1, MOB1, DPH1, XBP1, BMT5,
RSM25, SDS3, RPN2, SER33, SPO22, RPS24B, YIL067C, ARC15, RGI2, GPP1, RPL34B, DFG10, CBR1, TED1, NOT3, CAP2, IRR1, YKE4, TIM44, RPL2B, BAR1, DOT5, FAA3, SGN1, PRI1,
MSL1, STS1, SQT1, FLO11, MRS1, MND2, DAL1, DAL4, YJL213W, NUC1, RCY1, ECM25, SWE1, MNN5, ATP12, RPL17B, KRE9, CPS1, TOH1, JJJ2, PIR5, CIS3, FBP26, VPS35, SFH5,
TIM17, YUR1, TIF2, RPS21B, MRS3, URA2, RPE1, YJL118W, NCA3, ASF1, CCT7, GZF3, PRM10, YJL107C, CHS6, RRN7, BBC1, CCT3, NOP9, CCT8, OST1, APL1, POL31, SUI2, MET3,
TMA22, ILV3, BNA1, NUP85, POL32, CBF1, MNN14, NTA1, ARP3, HAM1, NPA3, MOG1, YJR084W, JSN1, IME1, RPL43B, SFC1, RSM26, ADO1, PXP2, RPS5, YJR124C, ENT3, STR2, SGM1,
MET5, IML1, YJR142W, PMT4, MGM101, YJR149W, DAN1, PGU1, YKL222C, MCH2, COS9, SRY1, URA1, DOA1, SAC1, TRP3, UBA1, LOS1, EAP1, MST1, HYM1, PXA2, ASH1, SPE1, LOT5,
PRS1, RPL17A, COY1, SNU114, KKQ8, KDX1, ELF1, RCN1, APE2, DBR1, CTK1, APL2, OCT1, SHE2, MYO3, PGM1, YPK1, DGR2, PRR1, APE1, CWP1, YJU2, TEF4, VMA5, AAN1,
MUD2, STB6, MPE1, DEF1, SFK1, ANR2, DCW1, PRI2, PTM1, YKL033W-A, TTI1, TFA1, PAN3, SWD2, HCS1, CAP1, RPL14A, VPS1, PAP1, OSH6, MRPL13, PRY2, MIC60, ALY1, DBP7,
GCN3, BCH2, CAF4, KAE1, UTH1, SHB17, NAP1, YSR3, KTR2, TFA2, PAM17, MET1, YKR070W, MSA2, TRZ1, NUP133, HBS1, TGL4, PXL1, SRL3, SRP40, PTR2, MLP1, UBP11, SKG1,
MHT1, MMP1, GTT2, HSU1, YBT1, RPL8B, FPS1, VPS13, RIX7, YLL032C, ISA1, DPS1, YEH1, LMO1, MMM1, SPO75, ORC3, RTT109, NOC3, CMS1, SSK1, LOT6, SDO1, IZH3, SED5,
RPL15A, PAU23, RIC1, AFB1, NFG1, TRX1, RPS0B, MLO50, ERG3, REX2, FRS1, MEF1, RPL10, EMP70, ALT1, XDJ1, NYV1, GIS3, KIN2, ICT1, MIM2, REA1, REX3, CFT2, MSL5,
YPS3, APC2, SLX4, NHA1, SLS1, RRN5, DPH6, ACF2, SPE4, STM1, IDP2, YLR179C, SAM1, RPL37A, NCW2, PWP1, MSS51, HMX1, TUB4, CRR1, FRE1, YLR225C, BUR2, CDC42, BNA5,
VPS34, MAP1, CDD1, RCK2, YEF3, YLR257W, RPS28B, PIG1, MCM5, YSH1, YLR287C, GCD7, GSP1, CDA1, IMH1, CDC3, BUD6, RPL38, CHS5, MID2, VRP1, RPP0, SPO77, FKS1, GAS2,
RPL26A, NIT3, BUD8, ILV5, RSC2, ADE13, STE11, NMD4, RPS22B, ELO3, FBP1, CTF3, NAM2, IKI3, REH1, CCW14, ART10, VPS33, AFG2, SKI2, DUS3, SFP1, SEI1, RPL31B, UTP21,
VIP1, BER1, PUN1, VPS36, CDC73, YLR419W, URA4, CRN1, SEN1, IMD3, CNA1, CAR2, MRPL4, RPS1A, ECM7, RPL6B, FPR4, LEU3, SST2, GAB1, YLR462W, ERG13, TUB3, NGL3, NAB6,
VAN1, TAF8, BUL2, ZDS2, URA5, YML096W, PRE8, ALO1, TUB1, CPR3, HMG1, RPL6A, TCB3, COG8, POB3, TEM1, MFT1, CMP2, IMD4, YML053C, GAL80, RSE1, RRN11, YMD8, LFT1,
AMD1, RAD52, NDC1, RPS17A, APT1, YML018C, PSP2, PPZ1, UBX2, SPT5, ERG6, CDC5, MIX17, MVP1, TAF4, ANY1, CLU1, YMR013W-A, FMS1, MRPL3, RCH1, IMP2, NUP116, CSM3, BUB2,
